Bone morphogenetic protein receptor type-2 (gene BMPR2, UniProt Q13873, HMDBP01461, locus 2q33-q34); also called BMP type II receptor, BMP type-2 receptor, BMPR-2, BMPR-II, Bone morphogenetic protein receptor type II

Organism: Homo sapiens
EC: 2.7.11.30
Location: Membrane; Single-pass type I membrane protein
General function: Involved in transmembrane receptor protein serine/threonine kinase activity
Specific function: On ligand binding, forms a receptor complex consisting of two type II and two type I transmembrane serine/threonine kinases. Type II receptors phosphorylate and activate type I receptors which autophosphorylate, then bind and activate SMAD transcriptional regulators. Binds to BMP-7, BMP-2 and, less efficiently, BMP-4. Binding is weak but enhanced by the presence of type I receptors for BMPs
Domains: Pkinase (PF00069), Activin_recp (PF01064)

Associated metabolites:
Magnesium; Manganese; Adenosine triphosphate; ADP

Gene Ontology:
Component: cell part; membrane
Function: binding; catalytic activity; transferase activity; transferase activity, transferring phosphorus-containing groups; kinase activity; nucleoside binding; purine nucleoside binding; adenyl nucleotide binding; adenyl ribonucleotide binding; atp binding; protein kinase activity; protein serine/threonine kinase activity; receptor signaling protein serine/threonine kinase activity; transmembrane receptor protein serine/threonine kinase activity; transforming growth factor beta receptor activity
Process: metabolic process; cellular metabolic process; phosphorus metabolic process; phosphate metabolic process; phosphorylation; protein amino acid phosphorylation

References:
PMID 15815621, PMID 15489334, PMID 18691976, PMID 19369195, PMID 17344846, PMID 7644468, PMID 7673243, PMID 7890683, PMID 10903931, PMID 11015450, PMID 10973254, PMID 11115378, PMID 12358323, PMID 12446270, PMID 15965979, PMID 16429395